Regulon: arfM regulon
Organism: Bacillus subtilis 168
Source: CoryneRegNet 7
Regulator gene: BSU_37290, transcriptional regulator

Targets (5):
Operon starting at BSU_36010
  - alsS (BSU_36010), alpha-acetolactate synthase: experimental (DBTBS), PMID 10809684
Operon starting at BSU_25510
  - hemN (BSU_25500), coproporphyrinogen III oxidase: experimental (DBTBS), PMID 10498703
- arfM (BSU_37290), transcriptional regulator: experimental (DBTBS), PMID 11698370
- hemZ (BSU_09840), coproporphyrinogen III oxidase: experimental (DBTBS), PMID 10498703
Operon starting at BSU_03320
  - nasD (BSU_03300), assimilatory nitrite reductase subunit: experimental (DBTBS), PMID 11698370
